Organism: Homo sapiens

Subunits
Nuclear receptor corepressor 1 (NCOR1, UniProt O75376). Mediates transcriptional repression by certain nuclear receptors. Part of a complex which promotes histone deacetylation and the formation of repressive chromatin structures which may impede the access of basal transcription factors. Participates in the transcriptional repressor activity produced by BCL6.
Ski oncogene (SKI, UniProt P12755). May play a role in terminal differentiation of skeletal muscle cells but not in the determination of cells to the myogenic lineage. Functions as a repressor of TGF-beta signaling.
Mothers against decapentaplegic homolog 4 (SMAD4, UniProt Q13485). In muscle physiology, plays a central role in the balance between atrophy and hypertrophy. When recruited by MSTN, promotes atrophy response via phosphorylated SMAD2/4. MSTN decrease causes SMAD4 release and subsequent recruitment by the BMP pathway to promote hypertrophy via phosphorylated SMAD1/5/8. Acts synergistically with SMAD1 and YY1 in bone morphogenetic protein (BMP)-mediated cardiac-specific gene expression. Binds to SMAD binding elements (SBEs) (5'-GTCT/AGAC-3') within BMP response element (BMPRE) of cardiac activating regions (By similarity). Common SMAD (co-SMAD) is the coactivator and mediator of signal transduction by TGF-beta (transforming growth factor). Component of the heterotrimeric SMAD2/SMAD3-SMAD4 complex that forms in the nucleus and is required for the TGF-mediated signaling. Promotes binding of the SMAD2/SMAD4/FAST-1 complex to DNA and provides an activation function required for SMAD1 or SMAD2 to stimulate transcription. Component of the multimeric SMAD3/SMAD4/JUN/FOS complex which forms at the AP1 promoter site; required for synergistic transcriptional activity in response to TGF-beta. May act as a tumor suppressor. Positively regulates PDPK1 kinase activity by stimulating its dissociation from the 14-3-3 protein YWHAQ which acts as a negative regulator.

Enzyme or complex: SMAD4-SKI-NCOR complex